TMEM88B (Homo sapiens): relations recorded in Comparative Toxicogenomics Database

TMEM88B is affected by CH-223191 [PMID 28655636]; gold molecular entity [PMID 34973136].